Secondary metabolite biosynthesis in Lotus japonicus (Lotus corniculatus var. japonicus)

Class: Secondary metabolite biosynthesis

Member: Isoleucine N-monooxygenase 1, gene CYP79D3, UniProt Q6J541, EC 1.14.14.39, 1.14.14.38
  L-isoleucine + 2 reduced [NADPH--hemoprotein reductase] + 2 O2 = (1E,2S)-2-methylbutanal oxime + 2 oxidized [NADPH--hemoprotein reductase] + CO2 + 3 H2O + 2 H(+) [RHEA:28602] PMID:15122013
  L-isoleucine + reduced [NADPH--hemoprotein reductase] + O2 = N-hydroxy-L-isoleucine + oxidized [NADPH--hemoprotein reductase] + H2O + 2 H(+) [RHEA:30479] PMID:15122013
  N-hydroxy-L-isoleucine + reduced [NADPH--hemoprotein reductase] + O2 = N,N-dihydroxy-L-isoleucine + oxidized [NADPH--hemoprotein reductase] + H2O + H(+) [RHEA:30483] PMID:15122013
  L-valine + 2 reduced [NADPH--hemoprotein reductase] + 2 O2 = (E)-2-methylpropanal oxime + 2 oxidized [NADPH--hemoprotein reductase] + CO2 + 3 H2O + 2 H(+) [RHEA:28606] PMID:15122013
  L-valine + reduced [NADPH--hemoprotein reductase] + O2 = N-hydroxy-L-valine + oxidized [NADPH--hemoprotein reductase] + H2O + 2 H(+) [RHEA:30491] PMID:15122013
  N-hydroxy-L-valine + reduced [NADPH--hemoprotein reductase] + O2 = N,N-dihydroxy-L-valine + oxidized [NADPH--hemoprotein reductase] + H2O + H(+) [RHEA:30495] PMID:15122013
  Cofactors: heme
  Location: Microsome membrane; Single-pass type II membrane protein
  Evidence for the pathway: experimental (PMID:15122013)
Member: Isoleucine N-monooxygenase 2, gene CYP79D4, UniProt Q6J540, EC 1.14.14.39, 1.14.14.38
  L-isoleucine + 2 reduced [NADPH--hemoprotein reductase] + 2 O2 = (1E,2S)-2-methylbutanal oxime + 2 oxidized [NADPH--hemoprotein reductase] + CO2 + 3 H2O + 2 H(+) [RHEA:28602] PMID:15122013
  L-isoleucine + reduced [NADPH--hemoprotein reductase] + O2 = N-hydroxy-L-isoleucine + oxidized [NADPH--hemoprotein reductase] + H2O + 2 H(+) [RHEA:30479] PMID:15122013
  N-hydroxy-L-isoleucine + reduced [NADPH--hemoprotein reductase] + O2 = N,N-dihydroxy-L-isoleucine + oxidized [NADPH--hemoprotein reductase] + H2O + H(+) [RHEA:30483] PMID:15122013
  L-valine + 2 reduced [NADPH--hemoprotein reductase] + 2 O2 = (E)-2-methylpropanal oxime + 2 oxidized [NADPH--hemoprotein reductase] + CO2 + 3 H2O + 2 H(+) [RHEA:28606] PMID:15122013
  L-valine + reduced [NADPH--hemoprotein reductase] + O2 = N-hydroxy-L-valine + oxidized [NADPH--hemoprotein reductase] + H2O + 2 H(+) [RHEA:30491] PMID:15122013
  N-hydroxy-L-valine + reduced [NADPH--hemoprotein reductase] + O2 = N,N-dihydroxy-L-valine + oxidized [NADPH--hemoprotein reductase] + H2O + H(+) [RHEA:30495] PMID:15122013
  Cofactors: heme
  Location: Microsome membrane; Single-pass type II membrane protein
  Function: Involved in the biosynthesis of the cyanogenic glucosides linamarin and lotaustralin and of the nitirle glucosides rhodiocyanoside A and D (PubMed:15122013). Can use L-isoleucine > L-valine as substrate, but not L-leucine, L-phenylalanine or L-tyrosine (PubMed:15122013). Catalyzes multi-step reactions starting with two successive N-hydroxylations using L-isoleucine and, to a lower extent, L-valine as substrates leading to the formation of N,N-dihydroxy-L-valine and N,N-dihydroxy-L-isoleucine, respectively; following spontaneous reactions lead to the production of (E)-2-methylpropanal oxime and (1E,2S)-2-methylbutanal oxime, respectively (PubMed:15122013).
  Evidence for the pathway: experimental (PMID:15122013)
